Caption: A possible model for the function of RAP2.1 in modulating the drought and cold stress responses. Lines with arrows indicate positive regulation and lines with bars indicate negative regulation. The dashed line indicates that there may be an indirect regulatory pathway.
Paper: The Arabidopsis EAR-motif-containing protein RAP2.1 functions as an active transcriptional repressor to keep stress responses under tight control. Chun-Juan Dong, et al. BMC Plant Biol. 2010;10:47-47. PMC2848764, F6
Pathway figure: A possible model for the function of RAP2.1 in modulating the drought and cold stress responses
